Glucose (part 12 of 16)
Mus musculus, Comparative Toxicogenomics Database, MeSH D005947

- [Glucose affects amine metabolic process] which results in decreased abundance of Betaine, in Islets of Langerhans (PMID 40638403)
- [Glucose affects amine metabolic process] which results in decreased abundance of betaine aldehyde, in Islets of Langerhans (PMID 40638403)
- [Glucose affects amine metabolic process] which results in decreased abundance of phosphorylethanolamine, in Islets of Langerhans (PMID 40638403)
- [Glucose affects amine metabolic process] which results in decreased abundance of Putrescine, in Islets of Langerhans (PMID 40638403)
- [Glucose co-treated with imeglimin] affects amine metabolic process, in Islets of Langerhans (PMID 40638403)
- [[Glucose co-treated with imeglimin] affects amine metabolic process] which results in decreased abundance of acylcarnitine analog, in Islets of Langerhans (PMID 40638403)
- [[Glucose co-treated with imeglimin] affects amine metabolic process] which results in decreased abundance of betaine aldehyde, in Islets of Langerhans (PMID 40638403)
- [[Glucose co-treated with imeglimin] affects amine metabolic process] which results in decreased abundance of phosphorylethanolamine, in Islets of Langerhans (PMID 40638403)
- imeglimin inhibits the reaction [[Glucose affects amine metabolic process] which results in decreased abundance of Betaine], in Islets of Langerhans (PMID 40638403)
- Glucose affects amino acid metabolic process, in Islets of Langerhans (PMID 40638403)
- [Glucose affects amino acid metabolic process] which results in decreased abundance of 3-methylhistidine, in Islets of Langerhans (PMID 40638403)
- [Glucose affects amino acid metabolic process] which results in decreased abundance of Arginine, in Islets of Langerhans (PMID 40638403)
- [Glucose affects amino acid metabolic process] which results in decreased abundance of Asparagine, in Islets of Langerhans (PMID 40638403)
- [Glucose affects amino acid metabolic process] which results in decreased abundance of aspartyl adenylate, in Islets of Langerhans (PMID 40638403)
- [Glucose affects amino acid metabolic process] which results in decreased abundance of Creatine, in Islets of Langerhans (PMID 40638403)
- [Glucose affects amino acid metabolic process] which results in decreased abundance of Ergothioneine, in Islets of Langerhans (PMID 40638403)
- [Glucose affects amino acid metabolic process] which results in decreased abundance of Glutamine, in Islets of Langerhans (PMID 40638403)
- [Glucose affects amino acid metabolic process] which results in decreased abundance of Histidine, in Islets of Langerhans (PMID 40638403)
- [Glucose affects amino acid metabolic process] which results in decreased abundance of Homoarginine, in Islets of Langerhans (PMID 40638403)
- [Glucose affects amino acid metabolic process] which results in decreased abundance of Lysine, in Islets of Langerhans (PMID 40638403)
- [Glucose affects amino acid metabolic process] which results in decreased abundance of Pantothenic Acid, in Islets of Langerhans (PMID 40638403)
- [Glucose affects amino acid metabolic process] which results in increased abundance of Ornithine, in Islets of Langerhans (PMID 40638403)
- [Glucose co-treated with imeglimin] affects amino acid metabolic process, in Islets of Langerhans (PMID 40638403)
- [[Glucose co-treated with imeglimin] affects amino acid metabolic process] which results in decreased abundance of Arginine, in Islets of Langerhans (PMID 40638403)
- [[Glucose co-treated with imeglimin] affects amino acid metabolic process] which results in decreased abundance of Histidine, in Islets of Langerhans (PMID 40638403)
- [[Glucose co-treated with imeglimin] affects amino acid metabolic process] which results in increased abundance of 3-methylhistidine, in Islets of Langerhans (PMID 40638403)
- [[Glucose co-treated with imeglimin] affects amino acid metabolic process] which results in increased abundance of Alanine, in Islets of Langerhans (PMID 40638403)
- [[Glucose co-treated with imeglimin] affects amino acid metabolic process] which results in increased abundance of Aspartic Acid, in Islets of Langerhans (PMID 40638403)
- [[Glucose co-treated with imeglimin] affects amino acid metabolic process] which results in increased abundance of beta-Alanine, in Islets of Langerhans (PMID 40638403)
- [[Glucose co-treated with imeglimin] affects amino acid metabolic process] which results in increased abundance of Glycine, in Islets of Langerhans (PMID 40638403)
- [[Glucose co-treated with imeglimin] affects amino acid metabolic process] which results in increased abundance of Homoarginine, in Islets of Langerhans (PMID 40638403)
- [[Glucose co-treated with imeglimin] affects amino acid metabolic process] which results in increased abundance of N-acetylserine, in Islets of Langerhans (PMID 40638403)
- [[Glucose co-treated with imeglimin] affects amino acid metabolic process] which results in increased abundance of Ornithine, in Islets of Langerhans (PMID 40638403)
- [[Glucose co-treated with imeglimin] affects amino acid metabolic process] which results in increased abundance of Proline, in Islets of Langerhans (PMID 40638403)
- [[Glucose co-treated with imeglimin] affects amino acid metabolic process] which results in increased abundance of Serine, in Islets of Langerhans (PMID 40638403)
- imeglimin inhibits the reaction [[Glucose affects amino acid metabolic process] which results in decreased abundance of Asparagine], in Islets of Langerhans (PMID 40638403)
- imeglimin inhibits the reaction [[Glucose affects amino acid metabolic process] which results in decreased abundance of aspartyl adenylate], in Islets of Langerhans (PMID 40638403)
- [Glucose co-treated with Hydrogen Peroxide] results in decreased aminopeptidase activity, in Insulin-Secreting Cells, Cell Line, Tumor (PMID 34225579)
- Glucose inhibits the reaction [Dichlorodiphenyl Dichloroethylene results in increased aminopeptidase activity], in Insulin-Secreting Cells, Cell Line, Tumor (PMID 34225579)
- ALDOA protein mutant form inhibits the reaction [Glucose deficiency results in increased AMP-activated protein kinase activity], in Embryo, Mammalian, Fibroblasts (PMID 39695235)
- [[Glucose co-treated with S 4048 co-treated with Metformin] results in increased positive regulation of protein autophosphorylation] which results in increased AMP-activated protein kinase activity, in Liver, Hepatocytes, Cells, Cultured (PMID 31974165)
- [[[Glucose co-treated with S 4048] results in increased susceptibility to 4-hydroxy-3-(4-(2-hydroxyphenyl)phenyl)-6-oxo-7H-thieno(2,3-b)pyridine-5-carbonitrile] which results in increased positive regulation of protein autophosphorylation] which results in increased AMP-activated protein kinase activity, in Liver, Hepatocytes, Cells, Cultured (PMID 31974165)
- Glucose deficiency results in increased AMP-activated protein kinase activity, in Embryo, Mammalian, Fibroblasts (PMID 39695227, 39695235)
- Diazoxide inhibits the reaction [Glucose results in increased apoptotic DNA fragmentation], in Insulin-Secreting Cells, Cells, Cultured (PMID 9837930)
- Glucose results in increased apoptotic DNA fragmentation, in Insulin-Secreting Cells, Cells, Cultured (PMID 9837930)
- 2-(1,3-benzodioxol-5-yl)-N-(5-methyl-4-(1-(2-methylbenzoyl)-2,3-dihydroindol-5-yl)-1,3-thiazol-2-yl)acetamide inhibits the reaction [Isoflurane inhibits the reaction [[Glucose deficiency co-treated with Oxygen deficiency] results in increased apoptotic process]], in Cerebral Cortex, Neurons, Cells, Cultured (PMID 33508982)
- 2-(1,3-benzodioxol-5-yl)-N-(5-methyl-4-(1-(2-methylbenzoyl)-2,3-dihydroindol-5-yl)-1,3-thiazol-2-yl)acetamide promotes the reaction [[Glucose deficiency co-treated with Oxygen deficiency] results in increased apoptotic process], in Cerebral Cortex, Neurons, Cells, Cultured (PMID 33508982)
- 8-dibenzothiophen-4-yl-2-morpholin-4-yl-chromen-4-one promotes the reaction [[Glucose results in increased susceptibility to Bupivacaine] which results in increased apoptotic process], in Ganglia, Spinal, Neurons, Cells, Cultured, Cell Nucleus (PMID 31672611)
- Aurintricarboxylic Acid inhibits the reaction [Glucose results in increased apoptotic process], in Insulin-Secreting Cells, Cells, Cultured (PMID 9837930)
- [candesartan co-treated with GCG protein] inhibits the reaction [Glucose results in increased apoptotic process], in Islets of Langerhans (PMID 21255808)
- [candesartan co-treated with GCG protein] inhibits the reaction [Glucose results in increased apoptotic process], in Pancreas, Cell Line (PMID 21255808)
- Catechin inhibits the reaction [[Glucose deficiency co-treated with Oxygen deficiency] results in increased apoptotic process], in Cerebral Cortex, Neurons, Cells, Cultured (PMID 26363153)
- Catechin promotes the reaction [Quercetin inhibits the reaction [[Glucose deficiency co-treated with Oxygen deficiency] results in increased apoptotic process]], in Cerebral Cortex, Neurons, Cells, Cultured (PMID 26363153)
- cyclopamine inhibits the reaction [polydatin inhibits the reaction [[Oxygen deficiency co-treated with Glucose deficiency] results in increased apoptotic process]], in Kidney Tubules, Epithelial Cells, Cells, Cultured (PMID 27481074)
- cyclopamine promotes the reaction [[Oxygen deficiency co-treated with Glucose deficiency] results in increased apoptotic process], in Kidney Tubules, Epithelial Cells, Cells, Cultured (PMID 27481074)
- Gallopamil inhibits the reaction [Glucose results in increased apoptotic process], in Insulin-Secreting Cells, Cells, Cultured (PMID 9837930)
- gastrodin inhibits the reaction [Glucose results in increased apoptotic process], in Myocytes, Cardiac, Cell Line (PMID 33764184)
- [Glucose deficiency co-treated with Oxygen deficiency] results in increased apoptotic process, in Cerebral Cortex, Neurons, Cells, Cultured (PMID 26363153, 33508982)
- [Glucose deficiency co-treated with Oxygen deficiency] results in increased apoptotic process, in Neurons, Cell Line, Tumor (PMID 33759271)
- Glucose results in increased apoptotic process, in Islets of Langerhans (PMID 21255808)
- Glucose results in increased apoptotic process, in Pancreas, Cell Line (PMID 21255808)
- Glucose results in increased apoptotic process, in Insulin-Secreting Cells, Cells, Cultured (PMID 9837930)
- Glucose results in increased apoptotic process, in Islets of Langerhans, Cells, Cultured (PMID 26512966)
- Glucose results in increased apoptotic process, in Ganglia, Spinal, Neurons, Cells, Cultured, Cell Nucleus (PMID 31672611)
- Glucose results in increased apoptotic process, in Kidney Tubules, Epithelial Cells, Cells, Cultured (PMID 34212273)
- Glucose results in increased apoptotic process, in Kidney Glomerulus, Epithelial Cells, Cells, Cultured (PMID 34212273)
- Glucose results in increased apoptotic process, in Myocytes, Cardiac, Cell Line (PMID 33764184)
- [Glucose results in increased susceptibility to Bupivacaine] which results in increased apoptotic process, in Ganglia, Spinal, Neurons, Cells, Cultured, Cell Nucleus (PMID 31672611)
- GSDMD protein affects the reaction [Glucose results in increased apoptotic process], in Kidney Glomerulus, Epithelial Cells, Cells, Cultured (PMID 34212273)
- GSDMD protein affects the reaction [Glucose results in increased apoptotic process], in Kidney Tubules, Epithelial Cells, Cells, Cultured (PMID 34212273)
- HIF1A protein affects the reaction [[Glucose deficiency co-treated with Oxygen deficiency] results in increased apoptotic process], in Neurons, Cell Line, Tumor (PMID 33759271)
- HIF1A protein affects the reaction [MIR186 mRNA affects the reaction [[Glucose deficiency co-treated with Oxygen deficiency] results in increased apoptotic process]], in Neurons, Cell Line, Tumor (PMID 33759271)
- Hirudins inhibits the reaction [Glucose results in increased apoptotic process], in Kidney Glomerulus, Epithelial Cells, Cells, Cultured (PMID 34212273)
- Isoflurane inhibits the reaction [2-(1,3-benzodioxol-5-yl)-N-(5-methyl-4-(1-(2-methylbenzoyl)-2,3-dihydroindol-5-yl)-1,3-thiazol-2-yl)acetamide promotes the reaction [[Glucose deficiency co-treated with Oxygen deficiency] results in increased apoptotic process]], in Cerebral Cortex, Neurons, Cells, Cultured (PMID 33508982)
- Isoflurane inhibits the reaction [[Glucose deficiency co-treated with Oxygen deficiency] results in increased apoptotic process], in Cerebral Cortex, Neurons, Cells, Cultured (PMID 33508982)
- MIR186 mRNA affects the reaction [[Glucose deficiency co-treated with Oxygen deficiency] results in increased apoptotic process], in Neurons, Cell Line, Tumor (PMID 33759271)
- MIR186 mRNA inhibits the reaction [[Glucose deficiency co-treated with Oxygen deficiency] results in increased apoptotic process], in Neurons, Cell Line, Tumor (PMID 33759271)
- [Oxygen deficiency co-treated with Glucose deficiency] results in increased apoptotic process, in Cerebral Cortex, Neurons, Cells, Cultured (PMID 24682241)
- [Oxygen deficiency co-treated with Glucose deficiency] results in increased apoptotic process, in Neurons, Cell Line, Tumor (PMID 25238743)
- [Oxygen deficiency co-treated with Glucose deficiency] results in increased apoptotic process, in Kidney Tubules, Epithelial Cells, Cells, Cultured (PMID 27481074)
- polydatin inhibits the reaction [[Oxygen deficiency co-treated with Glucose deficiency] results in increased apoptotic process], in Kidney Tubules, Epithelial Cells, Cells, Cultured (PMID 27481074)
- Quercetin inhibits the reaction [[Glucose deficiency co-treated with Oxygen deficiency] results in increased apoptotic process], in Cerebral Cortex, Neurons, Cells, Cultured (PMID 26363153)
- Quercetin promotes the reaction [Catechin inhibits the reaction [[Glucose deficiency co-treated with Oxygen deficiency] results in increased apoptotic process]], in Cerebral Cortex, Neurons, Cells, Cultured (PMID 26363153)
- Resveratrol inhibits the reaction [[Oxygen deficiency co-treated with Glucose deficiency] results in increased apoptotic process], in Cerebral Cortex, Neurons, Cells, Cultured (PMID 24682241)
- SHH protein affects the reaction [polydatin inhibits the reaction [[Oxygen deficiency co-treated with Glucose deficiency] results in increased apoptotic process]], in Kidney Tubules, Epithelial Cells, Cells, Cultured (PMID 27481074)
- bisphenol A promotes the reaction [Glucose results in increased ATP biosynthetic process], in Pancreas, Insulin-Secreting Cells (PMID 28774890)
- [Glucose co-treated with bisphenol A] results in decreased ATP biosynthetic process, in Islets of Langerhans, Cells, Cultured (PMID 26512966)
- Glucose results in increased ATP biosynthetic process, in Pancreas, Insulin-Secreting Cells (PMID 28774890)
- MIR338 mRNA affects the reaction [Glucose results in increased ATP biosynthetic process], in Pancreas, Insulin-Secreting Cells (PMID 28774890)
- PDX1 protein affects the reaction [bisphenol A promotes the reaction [Glucose results in increased ATP biosynthetic process]], in Pancreas, Insulin-Secreting Cells (PMID 28774890)
- Glucose inhibits the reaction [[Silicon Dioxide affects ATP metabolic process] which results in decreased abundance of Adenosine Triphosphate], in Pulmonary Alveoli, Macrophages, Cells, Cultured (PMID 34170461)
- Calcitriol inhibits the reaction [[Glucose results in increased autophagy] which results in increased autolysosome], in Skull, Osteoblasts, Cells, Cultured (PMID 33450223)
- FOXO1 protein inhibits the reaction [Calcitriol inhibits the reaction [[Glucose results in increased autophagy] which results in increased autolysosome]], in Skull, Osteoblasts, Cells, Cultured (PMID 33450223)
- [Glucose results in increased autophagy] which results in increased autolysosome, in Skull, Osteoblasts, Cells, Cultured (PMID 33450223)
- Sirolimus inhibits the reaction [Calcitriol inhibits the reaction [[Glucose results in increased autophagy] which results in increased autolysosome]], in Skull, Osteoblasts, Cells, Cultured (PMID 33450223)
- Calcitriol inhibits the reaction [Glucose results in increased autophagosome assembly], in Skull, Osteoblasts, Cells, Cultured (PMID 33450223)
- FOXO1 protein inhibits the reaction [Calcitriol inhibits the reaction [Glucose results in increased autophagosome assembly]], in Skull, Osteoblasts, Cells, Cultured (PMID 33450223)
- Glucose results in decreased autophagosome assembly, in Heart Ventricles, Myocytes, Cardiac, Cells, Cultured (PMID 30459625)
- Glucose results in increased autophagosome assembly, in Skull, Osteoblasts, Cells, Cultured (PMID 33450223)
- HU 308 inhibits the reaction [Glucose results in decreased autophagosome assembly], in Heart Ventricles, Myocytes, Cardiac, Cells, Cultured (PMID 30459625)
- Sirolimus inhibits the reaction [Calcitriol inhibits the reaction [Glucose results in increased autophagosome assembly]], in Skull, Osteoblasts, Cells, Cultured (PMID 33450223)
- 1-(3-((4-(2-fluorophenyl)piperazin-1-yl)methyl)-4-methoxyphenyl)-2,3,4,9-tetrahydro-1H-pyrido(3,4-b)indole-3-carboxylic acid inhibits the reaction [Glucose results in increased autophagosome maturation], in Coronary Vessels, Muscle Cells (PMID 24912985)
- 9-(2-hydroxy-3-nonyl)adenine inhibits the reaction [Glucose results in increased autophagosome maturation], in Coronary Vessels, Muscle Cells (PMID 24912985)
- Glucose results in increased autophagosome maturation, in Coronary Vessels, Muscle Cells (PMID 24912985)
- pyridoxal phosphate-6-azophenyl-2',4'-disulfonic acid inhibits the reaction [Glucose results in increased autophagosome maturation], in Coronary Vessels, Muscle Cells (PMID 24912985)
- Glucose results in increased autophagy, in Skull, Osteoblasts, Cells, Cultured (PMID 33450223)
- arsenite inhibits the reaction [[Glucose affects calcium ion import] which results in increased import of Calcium], in Islets of Langerhans, Cells, Cultured (PMID 31332465)
- bisphenol A inhibits the reaction [Glucose results in increased calcium ion import], in Pancreas, Insulin-Secreting Cells, Cells, Cultured (PMID 28924161)
- dimethylarsinous acid inhibits the reaction [[Glucose affects calcium ion import] which results in increased import of Calcium], in Islets of Langerhans, Cells, Cultured (PMID 31332465)
- Glucose affects calcium ion import, in Islets of Langerhans, Cells, Cultured (PMID 31332465)
- [Glucose affects calcium ion import] which results in increased import of Calcium, in Islets of Langerhans, Cells, Cultured (PMID 31332465)
- Glucose results in increased calcium ion import, in Pancreas, Insulin-Secreting Cells, Cells, Cultured (PMID 28924161)
- methylarsonite inhibits the reaction [[Glucose affects calcium ion import] which results in increased import of Calcium], in Islets of Langerhans, Cells, Cultured (PMID 31332465)
- Glucose results in increased calcium ion transmembrane transport via high voltage-gated calcium channel, in Insulin-Secreting Cells, Cells, Cultured (PMID 30859212)
- Rotenone inhibits the reaction [Glucose results in increased calcium ion transmembrane transport via high voltage-gated calcium channel], in Insulin-Secreting Cells, Cells, Cultured (PMID 30859212)
- Simvastatin inhibits the reaction [Glucose results in increased calcium ion transmembrane transport via high voltage-gated calcium channel], in Insulin-Secreting Cells, Cells, Cultured (PMID 30859212)
- Diazoxide inhibits the reaction [Glucose results in increased calcium-mediated signaling], in Insulin-Secreting Cells, Cells, Cultured (PMID 9837930)
- Glucose results in increased calcium-mediated signaling, in Insulin-Secreting Cells, Cells, Cultured (PMID 9837930)
- [Glucose co-treated with imeglimin] affects carbohydrate metabolic process, in Islets of Langerhans (PMID 40638403)
- [[Glucose co-treated with imeglimin] affects carbohydrate metabolic process] which results in increased abundance of Fructose, in Islets of Langerhans (PMID 40638403)
- [[Glucose co-treated with imeglimin] affects carbohydrate metabolic process] which results in increased abundance of Inositol, in Islets of Langerhans (PMID 40638403)
- [[Glucose co-treated with imeglimin] affects carbohydrate metabolic process] which results in increased abundance of Lactic Acid, in Islets of Langerhans (PMID 40638403)
- NFE2L2 protein affects the reaction [[sodium arsenite results in increased carbohydrate metabolic process] which results in increased abundance of Glucose], in Liver (PMID 33933676)
- [sodium arsenite results in increased carbohydrate metabolic process] which results in increased abundance of Glucose, in Liver (PMID 33933676)
- Glucose affects carboxylic acid metabolic process, in Islets of Langerhans (PMID 40638403)
- [Glucose affects carboxylic acid metabolic process] which results in increased abundance of Citric Acid, in Islets of Langerhans (PMID 40638403)
- 2-aminoethoxydiphenyl borate inhibits the reaction [Glucose results in increased cell death], in Neurons, Cell Line, Tumor (PMID 30076216)
- Catechin inhibits the reaction [[Glucose deficiency co-treated with Oxygen deficiency] results in increased cell death], in Cerebral Cortex, Neurons, Cells, Cultured (PMID 26363153)
- Catechin promotes the reaction [Quercetin inhibits the reaction [[Glucose deficiency co-treated with Oxygen deficiency] results in increased cell death]], in Cerebral Cortex, Neurons, Cells, Cultured (PMID 26363153)
- Gadolinium inhibits the reaction [Glucose results in increased cell death], in Neurons, Cell Line, Tumor (PMID 30076216)
- [Glucose deficiency co-treated with Oxygen deficiency] results in increased cell death, in Cerebral Cortex, Neurons, Cells, Cultured (PMID 26363153)
- Glucose deficiency inhibits the reaction [TXNRD1 gene mutant form results in increased cell death], in Embryo, Mammalian, Fibroblasts, Cells, Cultured (PMID 24853413)
- Glucose deficiency results in increased cell death, in NIH 3T3 Cells (PMID 19923925)
- Glucose inhibits the reaction [tert-Butylhydroperoxide results in increased cell death], in Thymus Gland, Tumor Cells, Cultured (PMID 8031150)
- Glucose results in increased cell death, in Neurons, Cell Line, Tumor (PMID 30076216)
- Oligomycins promotes the reaction [Glucose deficiency results in increased cell death], in NIH 3T3 Cells (PMID 19923925)
- Quercetin inhibits the reaction [[Glucose deficiency co-treated with Oxygen deficiency] results in increased cell death], in Cerebral Cortex, Neurons, Cells, Cultured (PMID 26363153)
- Quercetin promotes the reaction [Catechin inhibits the reaction [[Glucose deficiency co-treated with Oxygen deficiency] results in increased cell death]], in Cerebral Cortex, Neurons, Cells, Cultured (PMID 26363153)
- Rotenone promotes the reaction [Glucose deficiency results in increased cell death], in NIH 3T3 Cells (PMID 19923925)
- TRPM7 protein affects the reaction [Glucose results in increased cell death], in Neurons, Cell Line, Tumor (PMID 30076216)
- waixenicin A inhibits the reaction [Glucose results in increased cell death], in Neurons, Cell Line, Tumor (PMID 30076216)
- Glucose inhibits the reaction [[1-Methyl-3-isobutylxanthine co-treated with Dexamethasone co-treated with INS] results in increased cell differentiation], in 3T3-L1 Cells (PMID 14984747)
- [2,4-Dichlorophenoxyacetic Acid co-treated with Glyphosate] promotes the reaction [[lard co-treated with Cholesterol co-treated with Glucose co-treated with Sucrose co-treated with Fructose] results in decreased cell population proliferation], in Spermatogonia (PMID 37615203)
- [2,4-Dichlorophenoxyacetic Acid co-treated with Glyphosate] promotes the reaction [[lard co-treated with Cholesterol co-treated with Glucose co-treated with Sucrose co-treated with Fructose] results in decreased cell population proliferation], in Epididymis, Epithelial Cells (PMID 37615203)
- [2,4-Dichlorophenoxyacetic Acid co-treated with Glyphosate] promotes the reaction [[[lard co-treated with Cholesterol co-treated with Glucose co-treated with Sucrose co-treated with Fructose] results in decreased cell population proliferation] which results in decreased expression of PCNA protein], in Spermatogonia (PMID 37615203)
- [2,4-Dichlorophenoxyacetic Acid co-treated with Glyphosate] promotes the reaction [[[lard co-treated with Cholesterol co-treated with Glucose co-treated with Sucrose co-treated with Fructose] results in decreased cell population proliferation] which results in decreased expression of PCNA protein], in Epididymis, Epithelial Cells (PMID 37615203)
- [2,4-Dichlorophenoxyacetic Acid co-treated with lard co-treated with Cholesterol co-treated with Glucose co-treated with Sucrose co-treated with Fructose] results in decreased cell population proliferation, in Spermatogonia (PMID 37615203)
- [[2,4-Dichlorophenoxyacetic Acid co-treated with lard co-treated with Cholesterol co-treated with Glucose co-treated with Sucrose co-treated with Fructose] results in decreased cell population proliferation] which results in decreased expression of PCNA protein, in Spermatogonia (PMID 37615203)
- 2,4-Dichlorophenoxyacetic Acid promotes the reaction [[lard co-treated with Cholesterol co-treated with Glucose co-treated with Sucrose co-treated with Fructose] results in decreased cell population proliferation], in Epididymis, Epithelial Cells (PMID 37615203)
- 2,4-Dichlorophenoxyacetic Acid promotes the reaction [[[lard co-treated with Cholesterol co-treated with Glucose co-treated with Sucrose co-treated with Fructose] results in decreased cell population proliferation] which results in decreased expression of PCNA protein], in Epididymis, Epithelial Cells (PMID 37615203)
- Glucose deficiency inhibits the reaction [TXNRD1 gene mutant form results in decreased cell population proliferation], in Embryo, Mammalian, Fibroblasts, Cells, Cultured (PMID 24853413)
- Glucose results in increased cell population proliferation, in Mesangial Cells, Cell Line, Transformed (PMID 36243327)
- [Glyphosate co-treated with 2,4-Dichlorophenoxyacetic Acid co-treated with lard co-treated with Cholesterol, Dietary co-treated with Dietary Sucrose co-treated with Fructose co-treated with Glucose] results in decreased cell population proliferation, in Kidney Tubules, Epithelial Cells (PMID 37567420)
- [Glyphosate co-treated with lard co-treated with Cholesterol co-treated with Glucose co-treated with Sucrose co-treated with Fructose] results in decreased cell population proliferation, in Spermatogonia (PMID 37615203)
- [[Glyphosate co-treated with lard co-treated with Cholesterol co-treated with Glucose co-treated with Sucrose co-treated with Fructose] results in decreased cell population proliferation] which results in decreased expression of PCNA protein, in Spermatogonia (PMID 37615203)
- [Herbicides co-treated with lard co-treated with Cholesterol, Dietary co-treated with Dietary Sucrose co-treated with Fructose co-treated with Glucose] results in decreased cell population proliferation, in Kidney Tubules, Epithelial Cells (PMID 37567420)
- [lard co-treated with Cholesterol co-treated with Glucose co-treated with Sucrose co-treated with Fructose] results in decreased cell population proliferation, in Spermatogonia (PMID 37615203)
- [lard co-treated with Cholesterol co-treated with Glucose co-treated with Sucrose co-treated with Fructose] results in decreased cell population proliferation, in Epididymis, Epithelial Cells (PMID 37615203)
- [[lard co-treated with Cholesterol co-treated with Glucose co-treated with Sucrose co-treated with Fructose] results in decreased cell population proliferation] which results in decreased expression of PCNA protein, in Spermatogonia (PMID 37615203)
- [[lard co-treated with Cholesterol co-treated with Glucose co-treated with Sucrose co-treated with Fructose] results in decreased cell population proliferation] which results in decreased expression of PCNA protein, in Epididymis, Epithelial Cells (PMID 37615203)
- [Oxygen deficiency co-treated with Glucose deficiency] results in decreased cell population proliferation, in Neurons, Cell Line, Tumor (PMID 25238743)
- SNHG1 affects the reaction [Glucose results in increased cell population proliferation], in Mesangial Cells, Cell Line, Transformed (PMID 36243327)
- 1-(6-((3-methoxyestra-1,3,5(10)-trien-17-yl)amino)hexyl)-1H-pyrrole-2,5-dione inhibits the reaction [4-(3-3,4-p-menthadien-(1,8)-yl)olivetol promotes the reaction [[Glucose affects cellular calcium ion homeostasis] which results in increased abundance of Calcium]], in Insulin-Secreting Cells, Cell Line, Intracellular Space (PMID 31054273)
- 1-(6-((3-methoxyestra-1,3,5(10)-trien-17-yl)amino)hexyl)-1H-pyrrole-2,5-dione inhibits the reaction [O-1602 compound promotes the reaction [[Glucose affects cellular calcium ion homeostasis] which results in increased abundance of Calcium]], in Insulin-Secreting Cells, Cell Line, Intracellular Space (PMID 31054273)
- 2-aminoethoxydiphenyl borate inhibits the reaction [4-(3-3,4-p-menthadien-(1,8)-yl)olivetol promotes the reaction [[Glucose affects cellular calcium ion homeostasis] which results in increased abundance of Calcium]], in Insulin-Secreting Cells, Cell Line, Intracellular Space (PMID 31054273)
- 2-aminoethoxydiphenyl borate inhibits the reaction [O-1602 compound promotes the reaction [[Glucose affects cellular calcium ion homeostasis] which results in increased abundance of Calcium]], in Insulin-Secreting Cells, Cell Line, Intracellular Space (PMID 31054273)
- 4-(3-3,4-p-menthadien-(1,8)-yl)olivetol promotes the reaction [[Glucose affects cellular calcium ion homeostasis] which results in increased abundance of Calcium], in Insulin-Secreting Cells, Cell Line, Intracellular Space (PMID 31054273)
